Organism: Haloferax volcanii (strain ATCC 29605 / DSM 3757 / JCM 8879 / NBRC 14742 / NCIMB 2012 / VKM B-1768 / DS2) (Halobacterium volcanii)

Sub-pathway: L-leucine from 3-methyl-2-oxobutanoate
Step 2 of 4: 3-isopropylmalate dehydratase large subunit, gene leuC (HVO_1504), UniProt Q7ZAG7, EC 4.2.1.33
  (2R,3S)-3-isopropylmalate = (2S)-2-isopropylmalate [RHEA:32287]
  Cofactors: [4Fe-4S] cluster
  Evidence for the pathway: by sequence model
Step 3 of 4: 3-isopropylmalate dehydrogenase, gene leuB (HVO_1502), UniProt D4GYE8, EC 1.1.1.85
  (2R,3S)-3-isopropylmalate + NAD(+) = 4-methyl-2-oxopentanoate + CO2 + NADH [RHEA:32271]
  Cofactors: Mg(2+), Mn(2+)
  Location: Cytoplasm

Pathway: L-leucine biosynthesis (amino-acid biosynthesis) in Haloferax volcanii (strain ATCC 29605 / DSM 3757 / JCM 8879 / NBRC 14742 / NCIMB 2012 / VKM B-1768 / DS2) (Halobacterium volcanii).
